MNXR106072: Resistance-Nodulation-Cell Division (RND)

Reaction: hydrogencarbonate [side 1] + Glutathionyl-leuc4 [side 1] + ursodeoxycholate [side 2] = hydrogencarbonate [side 2] + Glutathionyl-leuc4 [side 2] + ursodeoxycholate [side 1]
Mass and charge balanced. Transport between compartments.
Compounds:
- hydrogencarbonate (MNXM1094693; chebi:17544), CHO3, charge -1, SMILES [H]OC(=O)[O-]
- Glutathionyl-leuc4 (MNXM162246; biggM:HC02199)
- ursodeoxycholate (MNXM728837; chebi:78604), C24H39O4, charge -1, SMILES C[C@H](CCC(=O)[O-])[C@H]1CC[C@H]2[C@@H]3[C@@H](O)C[C@@H]4C[C@H](O)CC[C@]4(C)[C@H]3CC[C@]12C
EC numbers: 2.A.60.1.14

The same reaction in each source database:
- BiGG r2175 (Resistance-Nodulation-Cell Division (RND)): Bicarbonate [extracellular] + Ursodeoxycholate [cytosol] + Glutathionyl-leuc4 [extracellular] = Bicarbonate [cytosol] + Ursodeoxycholate [extracellular] + Glutathionyl-leuc4 [cytosol]
